ADRA2C: innate immunity interactions
Curated in InnateDB. Organism: Homo sapiens.

ADRA2C physically associates with EIF2B1 (physical association). pull down, PMID 9235896